Function and Molecular Mechanism of the DNA Damage Response in Immunity and Cancer Immunotherapy
Function and Molecular Mechanism of the DNA Damage Response in Immunity and Cancer Immunotherapy. Zu Ye, et al. Front Immunol. 2021;12:797880. PMC8712645, F1

Overview of DDR components in innate immune responses. DDR factors, including DNA-PK and MRE11, promote cytosolic DNA sensing signaling pathways. When activated by cytosolic DNA, cGAS produces cGAMP, a soluble second messenger that initiates STING-IRF3 signaling both within the host cell and adjacent cells. In addition, RAD50 associates with CARD9, leading to NF-κB activation and downstream cytokine production. XRCC4 interacts with RIG-I, which promotes the RIG-I-MAVS-IRF3 pathway.

Automatic matches of the figure's words to Homo sapiens gene names (unchecked): XRCC4, MAVS, IRF3, IFI16, TBK1, BRCA1, CGAS, CARD9, RAD50, MRE11
